NEDD9 (Homo sapiens): relations recorded in PhosphoSitePlus

NEDD9 has its phosphorylation controlled by AURKA [PMID 16184168, 19539609]; CSNK1D [PMID 29191835].